thiohydroximate-O-sulfate sulfate/sulfur-lyase (nitrile-forming)
KEGG reaction R13121

Equation
N-(Sulfonatooxy)alkanimidothioate <=> Nitrile + Sulfate + Sulfur

Compounds
Sulfate (C00059, H2SO4)
Sulfur (C00087, S)
Nitrile (C00726, CNR)
N-(Sulfonatooxy)alkanimidothioate (C22630, CH2NO4S2R)

Enzymes
thiohydroximate-O-sulfate sulfate/sulfur-lyase (nitrile-forming) (EC 4.8.1.5)

Orthologs
thiohydroximate-O-sulfate sulfate/sulfur-lyase (nitrile-forming) (NSP, K26380): Arabidopsis NSP2, NSP3, NSP1, NSP4, NSP5

Cross-references
RHEA: 59959
